MNXR123981: ABC-type teichoic-acid transporter

Reaction: [2-(betaGlcNac)-Rib-ol-P]n-[2-(alphaGlcNac)-Rib-ol-P]-Gro-P-Gro-P-ManNAc-GlcNAc-PP-undecaprenol (MNXM163613) [side 1] + H(+) (MNXM1) [side 2] + ADP (MNXM40333) [side 2] + phosphate (MNXM9) [side 2] = [2-(betaGlcNac)-Rib-ol-P]n-[2-(alphaGlcNac)-Rib-ol-P]-Gro-P-Gro-P-ManNAc-GlcNAc-PP-undecaprenol (MNXM163613) [side 2] + ATP (MNXM3) [side 2] + H2O (WATER) [side 2]
Mass and charge balanced. Transport between compartments.
EC numbers: 7.5.2.4 (ABC-type teichoic-acid transporter)

The same reaction in each source database:
- MetaCyc TRANS-RXN-314: [2-(betaGlcNac)-Rib-ol-P]n-[2-(alphaGlcNac)-Rib-ol-P]-Gro-P-Gro-P-ManNAc-GlcNAc-PP-undecaprenol [inside] + ATP [inside] + H2O [inside] => [2-(betaGlcNac)-Rib-ol-P]n-[2-(alphaGlcNac)-Rib-ol-P]-Gro-P-Gro-P-ManNAc-GlcNAc-PP-undecaprenol [outside] + ADP [inside] + phosphate [inside] + H+ [inside]
- ModelSEED rxn42597: H2O [inside] + ATP [inside] + CPD-19311 [inside] = ADP [inside] + Phosphate [inside] + H+ [inside] + CPD-19311 [outside]
